Reaction: H2O + 2,4-Dinitrophenyl-beta-cellobioside <-> beta-Cellobiose + 2,4-Dinitrophenol (SABIO-RK)
MetaNetX Reaction: MNXR131735

Cellulomonas fimi: cellulase (EC 3.2.1.4), cenA (P07984). Source: Enhancement of the endo-beta-1,4-glucanase activity of an exocellobiohydrolase by deletion of a surface loop (PMID 7876202).
  - H2O + 2,4-Dinitrophenyl-beta-cellobioside => 2,4-Dinitrophenol + beta-Cellobiose; recombinant; pH 7, 37 °C; Km(2,4-Dinitrophenyl-beta-cellobioside) 0.000167 ± 3e-06 M, kcat 0.3667 ± 0.001667 s^-1, kcat/Km(2,4-Dinitrophenyl-beta-cellobioside) 2100 M^-1 s^-1
Cellulomonas fimi: cellulose 1,4-beta-cellobiosidase (non-reducing end) (EC 3.2.1.91), cbhA (P50401). Source: Enhancement of the endo-beta-1,4-glucanase activity of an exocellobiohydrolase by deletion of a surface loop (PMID 7876202).
  - H2O + 2,4-Dinitrophenyl-beta-cellobioside => 2,4-Dinitrophenol + beta-Cellobiose; recombinant; pH 7, 37 °C; Km(2,4-Dinitrophenyl-beta-cellobioside) 7.3e-05 ± 6e-05 M, kcat/Km(2,4-Dinitrophenyl-beta-cellobioside) 66.67 M^-1 s^-1, kcat 0.004333 ± 0.0001667 s^-1
  - H2O + 2,4-Dinitrophenyl-beta-cellobioside => beta-Cellobiose + 2,4-Dinitrophenol